ITGA3: innate immunity interactions
Curated in InnateDB. Organism: Homo sapiens.

- RECQL physically associates with ITGA3 promoter (physical association; ITGA3 DNA). chromatin immunoprecipitation assay, epithelial cell, breast adenocarcinoma cell line, PMID 24932474